Peptide 5 [PMID: 28562585]
Type: peptide

Targets:
- GLP-1 receptor [GLP1R] (agonist; pEC50 10.8; human; PMID 28562585)
- GLP-1 receptor [GLP1R] (agonist; pKi 8.5; human; PMID 28562585)